EC 1.14.14.58: trimethyltridecatetraene synthase

Other names: CYP82G1; CYP92C5; CYP92C6; DMNT/TMTT homoterpene synthase
Class: Oxidoreductases (EC 1.-.-.-) > Acting on paired donors, with incorporation or reduction of molecular oxygen. The oxygen incorporated need not be derived from O2 (EC 1.14.-.-) > With reduced flavin or flavoprotein as one donor, and incorporation of one atom of oxygen (EC 1.14.14.-)
Reaction catalysed:
- (6E,10E)-geranyllinalool + reduced [NADPH--hemoprotein reductase] + O2 = (3E,7E)-4,8,12-trimethyltrideca 1,3,7,11-tetraene + but-3-en-2-one + oxidized [NADPH--hemoprotein reductase] + 2 H2O + H(+)
Rhea reactions: (6E,10E)-geranyllinalool + reduced [NADPH--hemoprotein reductase] + O2 = (3E,7E)-4,8,12-trimethyltrideca 1,3,7,11-tetraene + but-3-en-2-one + oxidized [NADPH--hemoprotein reductase] + 2 H2O + H(+) (RHEA:13545)
Comments:
- Isolated from the plants Arabidopsis thaliana (thale cress) and Zea mays (maize).
- It forms this C16 homoterpene in response to herbivore attack.
- In vitro some variants of the enzyme also convert (3S,6E)-nerolidol to (3E)-4,8-dimethylnona-1,3,7-triene (see EC 1.14.14.59).
Cofactors recorded on its proteins: heme (3)
Pathways recorded on its proteins:
- Secondary metabolite biosynthesis; terpenoid biosynthesis (3)

Swiss-Prot proteins (3 in 2 organisms):
- Arabidopsis thaliana (Mouse-ear cress): CYP82G1 (Q9LSF8)
- Zea mays (Maize): CYP92C5 (A0A1D6HSP4), CYP92C6 (A0A1D6F9Y9)
